homolactic fermentation

Organisms with evidence: Arabidopsis thaliana, Escherichia coli str. K-12 substr. MG1655, Saccharomyces cerevisiae, Spinacia oleracea, Bifidobacterium bifidum, Sulfurisphaera tokodaii, Limosilactobacillus fermentum, Lactococcus lactis, Homo sapiens, Mycoplasmoides pneumoniae M129, Giardia duodenalis, Pyrococcus furiosus, Thermotoga maritima, Mycobacterium tuberculosis H37Rv, Escherichia coli O157:H7, Methanocaldococcus jannaschii, Enterococcus faecalis, Synechocystis sp. PCC 6803, Lactobacillus delbrueckii subsp. bulgaricus, Methanothermobacter thermautotrophicus str. Delta H, Pyrococcus woesei, Pinus sylvestris, Streptococcus mutans, Solanum tuberosum, Ogataea angusta, Heyndrickxia coagulans, [Candida] boidinii, Zea mays, Synechococcus elongatus PCC 7942 = FACHB-805, Hevea brasiliensis, Lactiplantibacillus plantarum, Methylorubrum extorquens AM1, Thermoproteus tenax, Streptococcus sanguinis, Bifidobacterium longum, Rattus norvegicus, Lacticaseibacillus casei, Nicotiana tabacum, Bacillus subtilis
Source: MetaCyc
The source copy stores no step order; order and directions below are inferred from shared metabolites.

Steps:
1. α-D-glucose 6-phosphate <=> β-D-fructofuranose 6-phosphate (EC 5.3.1.9; PGLUCISOM-RXN)
   enzyme: phosphoglucose isomerase [Arabidopsis thaliana], encoded by PGI1 (At4g24620); located in plastid
   enzyme: glucose-6-phosphate isomerase [Escherichia coli], encoded by pgi (b4025); inhibited by phosphoenolpyruvate (competitive), D-gluconate 6-phosphate; located in cytosol
   enzyme: phosphohexose isomerase, gene not recorded; inhibited by Hg2+, Ni2+, Sr2+, Zn2+, Cd2+, D-gluconate 6-phosphate (competitive), D-ribulose 5-phosphate (competitive), D-ribose 5-phosphate (competitive)
   enzyme: glucose-6-phosphate isomerase [Saccharomyces cerevisiae], encoded by PGI1 (YBR196C)
   enzyme: glucose-6-phosphate isomerase, gene not recorded (protein cytosolic glucose-6-phosphate isomerase)
   enzyme: glucose-6-phosphate isomerase [Spinacia oleracea], encoded by GPIS; located in cytoplasm
   enzyme: glucose-6-phosphate isomerase [Bifidobacterium bifidum], encoded by pgi
   enzyme: glucose-6-phosphate isomerase [Sulfolobus tokodaii], encoded by ST0242 (STK_02420)
   enzyme: glucose-6-phosphate isomerase [Lactobacillus fermentum], encoded by fruI (Q83XM3)
   enzyme: glucose-6-phosphate isomerase [Lactococcus lactis], encoded by pgi (LL2168)
   enzyme: glucose-6-phosphate isomerase [Homo sapiens], encoded by GPI (P06744)
   enzyme: glucose-6-phosphate isomerase [Mycoplasma pneumoniae], encoded by pgi (MPN_250); located in cytosol
   enzyme: glucose-6-phosphate isomerase [Giardia intestinalis], encoded by GL50803_9115 (E2RTY6)
   enzyme: glucose-6-phosphate isomerase [Pyrococcus furiosus], encoded by pgiA (PF0196)
   enzyme: glucose-6-phosphate isomerase [Thermotoga maritima], encoded by pgi (TM_1385)
   enzyme: glucose-6-phosphate isomerase [Mycobacterium tuberculosis], encoded by pgi (Rv0946c); located in inner membrane (sensu Actinobacteria), cytosol
2. ATP + β-D-fructofuranose 6-phosphate => H+ + ADP + β-D-fructose 1,6-bisphosphate (EC 2.7.1.11; 6PFRUCTPHOS-RXN)
   enzyme: 6-phosphofructose kinase [Escherichia coli], encoded by pfkA (Z5460)
   enzyme: 6-phosphofructokinase, gene not recorded (protein cytosolic 6-phosphofructokinase); inhibited by ATP
   enzyme: 6-phosphofructokinase [Homo sapiens], encoded by PFKP (Q01813), PFKM (P08237), PFKL (P17858); located in cytosol
   enzyme: 6-phosphofructokinase, gene not recorded (protein 6-phosphofructokinase subunit); activated by citrate (allosteric), β-D-fructofuranose 6-phosphate (allosteric); inhibited by 3-phospho-D-glycerate, phosphoenolpyruvate, 2-phospho-D-glycerate, ATP, ADP (competitive), sodium sulfate, ADP (uncompetitive)
   enzyme: phosphofructokinase [Thermotoga maritima], encoded by pfkA (TM_0209)
   enzyme: 6-phosphofructokinase, gene not recorded (protein plastidic 6-phosphofructokinase); activated by phosphate; inhibited by 2-phospho-D-glycerate, 2-phosphoglycolate, phosphoenolpyruvate, 3-phospho-D-glyceroyl phosphate, ADP
   enzyme: 6-phosphofructokinase [Mycoplasma pneumoniae], encoded by pfkA (MPN_302)
   enzyme: 6-phosphofructokinase [Escherichia coli], encoded by pfkA (b3916); cofactors: Mg2+; activated by GDP (allosteric), β-D-fructofuranose 6-phosphate, ADP (allosteric); inhibited by phosphoenolpyruvate (allosteric); located in cytosol
   enzyme: 6-phosphofructokinase, gene not recorded (protein cytosolic 6-phosphofructokinase); inhibited by 3-phospho-D-glyceroyl phosphate, 2-phosphoglycolate, ADP, phosphoenolpyruvate
   enzyme: phosphofructokinase [Saccharomyces cerevisiae], encoded by PFK1 (YGR240C) + PFK2 (YMR205C); located in cytosol, mitochondrial outer membrane, mitochondrion, cytoplasm
   enzyme: 6-phosphofructokinase [Escherichia coli], encoded by pfkB (b1723); cofactors: Mg2+; activated by PTSH-MONOMER (allosteric); inhibited by β-D-fructose 1,6-bisphosphate (competitive), phosphate, ATP (allosteric), K+; located in cytosol
   enzyme: 6-phosphofructokinase, gene not recorded (protein chloroplastic 6-phosphofructokinase); inhibited by ATP, 2-phosphoglycolate, 3-phospho-D-glycerate, 2-phospho-D-glycerate, phosphoenolpyruvate
   enzyme: 6-phosphofructokinase [Lactococcus lactis], encoded by pfkA (P0DOB6)
3. β-D-fructose 1,6-bisphosphate <=> glycerone phosphate + D-glyceraldehyde 3-phosphate (EC 4.1.2.13; F16ALDOLASE-RXN)
   enzyme: fructose-1,6-bisphosphate aldolase, gene not recorded (protein cytosolic fructose-bisphosphate aldolase)
   enzyme: D-fructose-1,6-bisphosphate D-glyceraldehyde-3-phosphate-lyase (glycerone-phosphate-forming) [Methanocaldococcus jannaschii], encoded by MJ1585
   enzyme: fructose-1,6-bisphosphate aldolase, gene not recorded (protein fructose-1,6-bisphosphate aldolase subunit); inhibited by D-ribose 5-phosphate (competitive), AMP (competitive), ADP (competitive), ATP
   enzyme: fructose bisphosphate aldolase, gene not recorded (protein fructose bisphosphate aldolase subunit); inhibited by EDTA
   enzyme: fructose-bisphosphate aldolase [Homo sapiens], encoded by ALDOC (P09972), ALDOA (P04075)
   enzyme: fructose-1,6-bisphosphate aldolase [Spinacia oleracea], encoded by FBA2 (P16096); located in chloroplast
   enzyme: fructose-1,6-bisphosphate aldolase, gene not recorded; activated by D-ribose 5-phosphate; inhibited by L-dehydro-ascorbate, phosphoenolpyruvate, D-gluconate 6-phosphate
   enzyme: fructose-bisphosphate aldolase, gene not recorded
   enzyme: fructose bisphosphate aldolase [Escherichia coli], encoded by fbaA (b2925); cofactors: Zn2+; activated by ammonium, K+; inhibited by Ni2+, EDTA; located in cell wall (sensu Gram-negative Bacteria), inner membrane (sensu Gram-negative Bacteria), cytosol
   enzyme: fructose-1,6-bisphosphate aldolase [Methanocaldococcus jannaschii], encoded by aroA' (MJ0400)
   enzyme: fructose-bisphosphate aldolase, gene not recorded; cofactors: Zn2+
   enzyme: fructose-1,6-bisphosphate aldolase [Spinacia oleracea], encoded by FBA1 (P29356); located in cytosol
   enzyme: fructose-bisphosphate aldolase [Escherichia coli], encoded by fbaB (b2097); activated by citrate; inhibited by borohydride (irreversible); located in cytosol
   enzyme: fructose-1,6-bisphosphate aldolase [Pyrococcus furiosus], encoded by fba (PF1956); activated by citrate
   enzyme: D-fructose 1,6-bisphosphate aldolase, gene not recorded (protein fructose-1,6-biphosphate aldolase); inhibited by glycerone phosphate (competitive)
   enzyme: fructose-bisphosphate aldolase [Mycoplasma pneumoniae], encoded by fba (MPN_025)
   enzyme: fructose-bisphosphate aldolase [Homo sapiens], encoded by ALDOB (P05062); located in cytoplasm
   enzyme: fructose-bisphosphate aldolase [Enterococcus faecalis], encoded by fba
   enzyme: fructose-bisphosphate aldolase [Synechocystis sp. PCC 6803], encoded by fbaA (sll0018), fbaB (slr0943)
4. glycerone phosphate <=> D-glyceraldehyde 3-phosphate (EC 5.3.1.1; TRIOSEPISOMERIZATION-RXN)
   enzyme: triosephosphate isomerase [Lactococcus lactis], encoded by tpiA (LL1134)
   enzyme: D-glyceraldehyde-3-phosphate aldose-ketose-isomerase [Methanocaldococcus jannaschii], encoded by tpiA (MJ1528)
   enzyme: triosephosphate isomerase [Lactobacillus delbrueckii], encoded by tpiA (O32757)
   enzyme: triose phosphate isomerase, gene not recorded (protein cytosolic triose phosphate isomerase); inhibited by β-D-fructose 1,6-bisphosphate, 2-phosphoglycolate, succinate, ATP, citrate, 2-phospho-D-glycerate (competitive), 2,3-diphospho-D-glycerate (competitive), β-D-glucose 6-phosphate, β-D-fructofuranose 6-phosphate, 3-phospho-D-glycerate (competitive), α-D-glucopyranose 1-phosphate, phosphoenolpyruvate (competitive), chloroacetol-phosphate (irreversible)
   enzyme: triosephosphate isomerase [Methanothermobacter thermautotrophicus], encoded by tpiA (MTH_1041)
   enzyme: triosephosphate isomerase [Thermotoga maritima], encoded by pgk (TM_0689); located in cytosol
   enzyme: triosephosphate isomerase [Synechocystis sp. PCC 6803], encoded by tpiA (Q95554)
   enzyme: triosephosphate isomerase [Homo sapiens], encoded by TPI1 (P60174)
   enzyme: triose phosphate isomerase [Pyrococcus woesei], encoded by tpiA (P62003)
   enzyme: triosephosphate isomerase [Mycoplasma pneumoniae], encoded by tpiA (MPN_629)
   enzyme: triosephosphate isomerase, gene not recorded (protein cytosolic triosephosphate isomerase); inhibited by iodoacetate, arsenate (competitive), 2-phosphoglycolate (competitive), copper sulfate, p-hydroxymercuribenzoate
   enzyme: triose-phosphate isomerase [Arabidopsis thaliana], encoded by CTIMC (At3g55440); inhibited by glutathione disulfide
   enzyme: triosephosphate isomerase, gene not recorded (protein plastidic triosephosphate isomerase); inhibited by p-hydroxymercuribenzoate, copper sulfate, iodoacetate, arsenate (competitive), 2-phospho-D-glycerate (competitive)
   enzyme: triose-phosphate isomerase [Escherichia coli], encoded by tpiA (b3919); inhibited by 2-phosphoglycolate (competitive); located in cytosol
5. D-glyceraldehyde 3-phosphate + phosphate + NAD+ <=> H+ + 3-phospho-D-glyceroyl phosphate + NADH (EC 1.2.1.12; GAPOXNPHOSPHN-RXN)
   enzyme: glyceraldehyde-3-phosphate dehydrogenase [Thermotoga maritima], encoded by gap (TM_0688); inhibited by L-glyceraldehyde 3-phosphate (allosteric), arsenate (allosteric), D-glyceraldehyde 3-phosphate (allosteric); located in cytosol
   enzyme: NAD-dependent glyceraldehyde-3-phosphate dehydrogenase [Pinus sylvestris], encoded by GapCp1 (O65876); located in chloroplast
   enzyme: glyceraldehyde-3-phosphate dehydrogenase [Mycoplasma pneumoniae], encoded by gapA (MPN_430); located in cytosol
   enzyme: glyceraldehyde 3-phosphate dehydrogenase [Arabidopsis thaliana], encoded by GapA-1 (At3g26650)
   enzyme: NAD+-dependent glyceraldehyde-3-phosphate dehydrogenase [Streptococcus mutans], encoded by gapC (Q8DVV3); inhibited by NADH (competitive), β-D-fructose 1,6-bisphosphate (competitive), cyclic-AMP (competitive), AMP (competitive), ADP (competitive), ATP (competitive), phosphoenolpyruvate (noncompetitive)
   enzyme: glyceraldehyde 3-phosphate dehydrogenase [Solanum tuberosum], encoded by GAPC (Q8LK04)
   enzyme: glyceraldehyde-3-phosphate dehydrogenase, gene not recorded (protein GAP)
   enzyme: glyceraldehyde-3-phosphate dehydrogenase [Lactobacillus delbrueckii], encoded by gap (O32755)
   enzyme: glyceraldehyde-3-phosphate dehydrogenase [Escherichia coli], encoded by gapA (b1779); activated by arsenate; inhibited by iodoacetate; located in cytosol
   enzyme: glyceraldehyde 3-phosphate dehydrogenase, gene not recorded (protein glyceraldehyde 3-phosphate dehydrogenase subunit); inhibited by Cu2+, Hg2+, p-chloromercuribenzoate, iodoacetamide
   enzyme: glyceraldehyde-3-phosphate dehydrogenase [Ogataea angusta], encoded by GPD (HPODL_04957)
   enzyme: glyceraldehyde-3-phosphate dehydrogenase [Homo sapiens], encoded by GAPDHS (HSD-35)
   enzyme: NAD-dependent glyceraldehyde-3-phosphate dehydrogenase, gene not recorded; inhibited by NADH (competitive), 2,3-diphospho-D-glycerate (competitive)
   enzyme: glyceraldehyde-3-phosphate dehydrogenase [Homo sapiens], encoded by GAPDH (CDABP0047); located in cytoplasm
   enzyme: glyceraldehyde-3-phosphate dehydrogenase [Bacillus coagulans], encoded by gap
   follows step 3
6. 3-phospho-D-glyceroyl phosphate + ADP <=> 3-phospho-D-glycerate + ATP (EC 2.7.2.3; PHOSGLYPHOS-RXN)
   enzyme: phosphoglycerate kinase [Homo sapiens], encoded by PGK2 (P07205); located in cytosol
   enzyme: phosphoglycerate kinase [Escherichia coli], encoded by pgk (b2926); cofactors: Mg2+; located in cytosol
   enzyme: phosphoglycerate kinase [Candida boidinii], encoded by PGK (Q5KTR2)
   enzyme: phosphoglycerate kinase [Thermotoga maritima], encoded by pgk (TM_0689); located in cytosol
   enzyme: 3-phosphoglycerate kinase, gene not recorded (protein cytosolic 3-phosphoglycerate kinase); inhibited by ATP
   enzyme: phosphoglycerate kinase [Mycoplasma pneumoniae], encoded by pgk (MPN_429); located in cytosol
   enzyme: phosphoglycerate kinase [Homo sapiens], encoded by PGK1 (MIG10)
   enzyme: 3-phosphoglycerate kinase [Spinacia oleracea], encoded by PGK1 (P29409); inhibited by ATP; located in chloroplast
   enzyme: phosphoglycerate kinase [Lactobacillus delbrueckii], encoded by pgk (O32756)
   enzyme: phosphoglycerate kinase [Synechocystis sp. PCC 6803], encoded by pgk; located in cytosol
7. 3-phospho-D-glycerate <=> 2-phospho-D-glycerate (EC 5.4.2.11; RXN-15513)
   enzyme: 2,3-bisphosphoglycerate-dependent phosphoglycerate mutase [Saccharomyces cerevisiae], encoded by GPM1 (YKL152C); cofactors: 2,3-diphospho-D-glycerate
   enzyme: 2,3-bisphosphoglycerate-dependent phosphoglycerate mutase [Homo sapiens], encoded by BPGM (P07738), PGAM2 (P15259); cofactors: 2,3-diphospho-D-glycerate
   enzyme: 2,3-bisphosphoglycerate-dependent phosphoglycerate mutase [Homo sapiens], encoded by PGAM1 (CDABP0006); cofactors: 2,3-diphospho-D-glycerate; located in cytosol
   enzyme: phosphoglycerate mutase [Escherichia coli], encoded by gpmA (b0755); cofactors: 2,3-diphospho-D-glycerate; inhibited by vanadate, phosphate, K+; located in cytosol
   enzyme: 2,3-bisphosphoglycerate-dependent phosphoglycerate mutase [Thermotoga maritima], encoded by apgM (TM_1774); cofactors: 2,3-diphospho-D-glycerate
8. 3-phospho-D-glycerate <=> 2-phospho-D-glycerate (EC 5.4.2.12; 3PGAREARR-RXN)
   enzyme: 2,3-bisphosphoglycerate-independent phosphoglycerate mutase [Escherichia coli], encoded by gpmM (b3612); cofactors: Mn2+; located in cytosol
   enzyme: 2,3-bisphosphoglycerate-independent phosphoglycerate mutase [Mycoplasma pneumoniae], encoded by pgmI (MPN_628)
   enzyme: phosphoglycerate mutase [Methanothermobacter thermautotrophicus], encoded by apgM1 (MTH_1591), apgM2 (MTH_418)
   enzyme: 2,3-bisphosphoglycerate-independent phosphoglycerate mutase [Methanocaldococcus jannaschii], encoded by apgM1 (MJ1612); activated by Mg2+ (allosteric)
   enzyme: 2,3-bisphosphoglycerate-dependent phosphoglycerate mutase [Zea mays], encoded by PGAM-i (P30792); located in cytosol
   enzyme: phosphoglycerate mutase [Synechococcus elongatus], encoded by pgam1 (Q31R02)
   enzyme: 2,3-bisphosphoglycerate-independent phosphoglycerate mutase [Pyrococcus furiosus], encoded by pgm
   follows step 6
9. 2-phospho-D-glycerate <=> phosphoenolpyruvate + H2O (EC 4.2.1.11; 2PGADEHYDRAT-RXN)
   enzyme: phosphoglycerate enolase [Homo sapiens], encoded by ENO2 (P09104), ENO3 (P13929), ENO1 (P06733); located in cytosol
   enzyme: enolase [Pyrococcus furiosus], encoded by eno (PF0215); cofactors: Mn2+, Mg2+; inhibited by citrate (competitive), D-threo-isocitrate
   enzyme: enolase [Saccharomyces cerevisiae], encoded by ENO2 (YHR174W)
   enzyme: enolase, gene not recorded (protein cytosolic enolase); activated by Mg2+; inhibited by diphosphate (competitive), Ni2+ (competitive), 2-phosphoglycolate (competitive), fluoride, Ca2+ (noncompetitive)
   enzyme: enolase, gene not recorded (protein Eno); cofactors: Mg2+; inhibited by phosphate (competitive), fluoride (competitive)
   enzyme: enolase [Hevea brasiliensis], encoded by ENO1 (Q9LEJ0)
   enzyme: enolase [Synechococcus elongatus], encoded by eno (Synpcc7942_0639)
   enzyme: enolase, gene not recorded
   enzyme: phosphopyruvate hydratase [Methanothermobacter thermautotrophicus], encoded by eno (MTH_43)
   enzyme: enolase [Escherichia coli], encoded by eno (b2779); cofactors: Mg2+; inhibited by fluoride; located in cytosol, extracellular space, cytoskeleton
   enzyme: enolase [Streptococcus mutans], encoded by eno (SMU_1247); activated by Mg2+ (allosteric); inhibited by fluoride (competitive), fluoride (noncompetitive), acidulated phosphate fluoride (competitive)
   enzyme: enolase [Mycoplasma pneumoniae], encoded by eno (MPN_606)
   enzyme: enolase [Lactobacillus plantarum], encoded by eno (Q5NJY7)
   enzyme: enolase [Arabidopsis thaliana], encoded by LOC2 (At2g36530); located in cytoplasm
   enzyme: enolase, gene not recorded (protein plastidic enolase); activated by Mg2+; inhibited by Ca2+ (competitive), 2-phosphoglycolate (competitive), diphosphate (competitive), fluoride, Ni2+ (competitive)
   enzyme: enolase [Thermotoga maritima], encoded by eno; located in cytosol
   enzyme: enolase [Methylobacterium extorquens], encoded by eno
   follows step 7
10. H+ + phosphoenolpyruvate + ADP => pyruvate + ATP (EC 2.7.1.40; PEPDEPHOS-RXN)
   enzyme: pyruvate kinase, gene not recorded (protein pyruvate kinase α subunit + pyruvate kinase β subunit); cofactors: K+, Mg2+; activated by D-gluconate 6-phosphate (allosteric); inhibited by oxalate, 2-oxoglutarate, citrate
   enzyme: pyruvate kinase, gene not recorded (protein pyruvate kinase subunit); activated by Co2+ (allosteric), Mn2+ (allosteric), Mg2+ (allosteric), phosphoenolpyruvate (allosteric)
   enzyme: pyruvate kinase, gene not recorded (protein pyruvate kinase subunit); cofactors: K+, Mg2+; inhibited by β-D-fructose 1,6-bisphosphate, L-glutamate (allosteric), ATP (allosteric)
   enzyme: pyruvate kinase [Escherichia coli], encoded by pykF (b1676); cofactors: K+, Mg2+; activated by Ca2+, β-D-fructose 1,6-bisphosphate (allosteric), PTSH-MONOMER (allosteric); inhibited by ATP, Ca2+, GTP, succinyl-CoA; located in cytosol
   enzyme: pyruvate kinase [Synechococcus elongatus], encoded by pyk (Q31S39)
   enzyme: pyruvate kinase, gene not recorded (protein pyruvate kinase subunit); activated by Mg2+ (allosteric), Mn2+ (allosteric), β-D-fructose 1,6-bisphosphate (allosteric), ammonium (allosteric), K+ (allosteric); inhibited by phosphate (allosteric)
   enzyme: pyruvate kinase [Lactococcus lactis], encoded by pyk (LL1332); cofactors: Mg2+; activated by β-D-fructose 1,6-bisphosphate (allosteric)
   enzyme: pyruvate kinase [Homo sapiens], encoded by PKLR (P30613)
   enzyme: pyruvate kinase, gene not recorded; cofactors: K+, Mg2+; activated by L-aspartate (allosteric); inhibited by L-glutamate (allosteric), rutin, oxalate, quercetin
   enzyme: pyruvate kinase [Escherichia coli], encoded by pykA (b1854); cofactors: K+, Mg2+; activated by D-ribose 5-phosphate, AMP (allosteric), D-glucose 6-phosphate; inhibited by phosphate (noncompetitive); located in cytosol
   enzyme: pyruvate kinase [Thermotoga maritima], encoded by pyk (TM_0208)
   enzyme: pyruvate kinase, gene not recorded (protein pyruvate kinase subunit); cofactors: K+, Mg2+; activated by L-aspartate, CMP (allosteric), GMP, AMP, phosphate, L-tryptophan, GDP, 3-phospho-D-glycerate, UDP (allosteric); inhibited by oxalate (competitive), ATP (competitive), fumarate, ATP (noncompetitive), oxalate (noncompetitive), Ni2+, Ca2+, citrate
   enzyme: pyruvate kinase [Homo sapiens], encoded by PKM2 (P14618); located in cytosol
   enzyme: pyruvate kinase, gene not recorded
   enzyme: pyruvate kinase, gene not recorded; cofactors: Mn2+, Mg2+; activated by glucose-1,6-bisphosphate, β-D-fructose 1,6-bisphosphate, cyclic-AMP; inhibited by ADP, ATP, L-alanine (allosteric), Ca2+
   enzyme: pyruvate kinase [Thermoproteus tenax], encoded by pyk
   enzyme: pyruvate kinase [Pyrococcus furiosus], encoded by PF1188
   enzyme: pyruvate kinase [Streptococcus sanguinis], encoded by pykF
11. pyruvate + NADH + H+ <=> (S)-lactate + NAD+ (EC 1.1.1.27; L-LACTATE-DEHYDROGENASE-RXN)
   enzyme: L-lactate dehydrogenase [Bifidobacterium longum], encoded by ldh2 (BLLJ_1290); activated by β-D-fructose 1,6-bisphosphate (allosteric)
   enzyme: lactate dehydrogenase [Rattus norvegicus], encoded by Ldha (P04642)
   enzyme: L-lactate dehydrogenase, gene not recorded; activated by glycerol 2-phosphate, 3-phospho-D-glycerate; inhibited by ADP, UTP, NAD+, GTP, oxalate, ATP, phosphoenolpyruvate
   enzyme: L-lactate dehydrogenase [Mycoplasma pneumoniae], encoded by ldh (MPN_674)
   enzyme: L-lactate dehydrogenase [Streptococcus mutans], encoded by ldh (SMU_1115); activated by β-D-fructose 1,6-bisphosphate (allosteric); inhibited by oxamate (competitive)
   enzyme: L-lactate dehydrogenase [Lactobacillus casei], encoded by ldh (P00343); cofactors: NAD+; activated by β-D-fructose 1,6-bisphosphate (allosteric); inhibited by ADP, D-gluconate 6-phosphate, glycerone phosphate, ATP
   enzyme: L-lactate dehydrogenase, gene not recorded (protein Ldh); activated by β-D-fructose 1,6-bisphosphate; inhibited by Mn2+, Co2+, Zn2+, Cd2+
   enzyme: L-lactate dehydrogenase [Thermotoga maritima], encoded by ldh
12. D-glucopyranose + ATP => D-glucopyranose 6-phosphate + ADP + H+ (EC 2.7.1.1, 2.7.1.2; GLUCOKIN-RXN)
   enzyme: glucokinase [Streptococcus mutans], encoded by glk (Q8DVE8); activated by Co2+ (allosteric), Mn2+ (allosteric); inhibited by β-D-glucose 6-phosphate (competitive), ADP (noncompetitive)
   enzyme: D-glucopyranose 6-kinase [Homo sapiens], encoded by HK3 (P52790), HK1 (P19367); located in membrane
   enzyme: glucokinase [Escherichia coli], encoded by glk (b2388); inhibited by D-glucosamine, phosphoenolpyruvate (competitive); located in cytosol
   enzyme: hexokinase [Arabidopsis thaliana], encoded by HXK2 (At2g19860), HXK1 (At4g29130)
   enzyme: glucokinase [Saccharomyces cerevisiae], encoded by GLK1 (YCL040W)
   enzyme: glucokinase [Thermotoga maritima], encoded by glk (TM_1469); activated by Co2+ (allosteric), Mn2+ (allosteric), Mg2+ (allosteric)
   enzyme: ATP:D-glucose 6-phosphotransferase [Nicotiana tabacum], encoded by Hxk2 (Q6Q8A5); located in chloroplast stroma
   enzyme: D-glucopyranose 6-kinase [Homo sapiens], encoded by HK2 (P52789); located in mitochondrial outer membrane
   enzyme: α-D-glucopyranose 6-kinase [Homo sapiens], encoded by HK2 (P52789); located in mitochondrial outer membrane
   enzyme: glucokinase [Homo sapiens], encoded by GCK (P35557)
   enzyme: α-D-glucopyranose 6-kinase [Homo sapiens], encoded by HK3 (P52790), HK1 (P19367); located in membrane
   enzyme: glucokinase [Giardia intestinalis], encoded by GL50803_8826 (E2RU42); inhibited by ADP (competitive), β-D-glucose 6-phosphate (competitive)
   enzyme: glucokinase [Bacillus subtilis], encoded by glcK (BSU24850); located in cytosol

Genes (79): PGI1, pgi, GPIS, ST0242, fruI, GPI, GL50803_9115, pgiA, pfkA, PFKP, PFKM, PFK1, PFK2, pfkB, PFKL, MJ1585, ALDOC, FBA2, ALDOA, fbaA, aroA', FBA1, fbaB, fba, ALDOB, tpiA, pgk, TPI1, CTIMC, gap, GapCp1, gapA, GapA-1, gapC, GAPC, GPD, GAPDHS, GAPDH, PGK2, PGK, PGK1, GPM1, BPGM, PGAM1, gpmA, apgM, PGAM2, gpmM, pgmI, apgM1, PGAM-i, apgM2, pgam1, pgm, ENO2, eno, ENO1, ENO3, LOC2, pykF, pyk, PKLR, pykA, PKM2, PF1188, ldh2, Ldha, ldh, glk, HK3, HK1, HXK2, GLK1, Hxk2, HK2, GCK, GL50803_8826, HXK1, glcK

Identifier: ANAEROFRUCAT-PWY
Synonyms: anaerobic fructose catabolism; anaerobic fructose degradation; fructose fermentation to lactate; fructose fermentation to lactic acid
Pathway class: Fermentation to Lactate
Sub-pathways: glycolysis III (from glucose); pyruvate fermentation to (S)-lactate
Linked pathways: β-D-glucose 6-phosphate -> an [HPr protein]-Nπ-phospho-L-histidine + D-glucopyranose [out] => D-glucopyranose 6-phosphate + an [HPr]-L-histidine
Expected taxonomic range: Archaea; Eukaryota; Bacteria
Key reactions: D-glucopyranose 6-kinase
